Quercetin 3,4'-bissulfate (cpd00850) in ModelSEED biochemistry

formula C15H7O13S2, charge -3, mass 460.0; SMILES O=c1c(OS(=O)(=O)[O-])c(-c2ccc(OS(=O)(=O)[O-])c(O)c2)oc2cc([O-])cc(O)c12; InChIKey MUUFJLJGMRBUTO-UHFFFAOYSA-K

Synonyms: 2-hydroxy-4-[5-hydroxy-7-oxido-4-oxo-3-(sulfonatooxy)-4H-chromen-2-yl]phenyl sulfate; quercetin 3,4'-bissulfate trianion; quercetin-3,4'-bissulfate; quercetin-3,4-bissulfate; quercetin-7-olate 3,4'-bissulfate

KEGG C01156; MetaCyc QUERCETIN-34-BISSULFATE; ChEBI 58353

Consumed in:
- Adenosine 3-5-bisphosphate + H+ + Quercetin 3,4'-bissulfate => 3-phosphoadenylylsulfate + Quercetin 3-sulfate (rxn01908, EC 2.8.2.27)
- 3-phosphoadenylylsulfate + Quercetin 3,4'-bissulfate => Adenosine 3-5-bisphosphate + H+ + Quercetin 3,4',7-trissulfate (rxn04624, EC 2.8.2.28)